Cofactor and Prosthetic Group Biosynthesis in Escherichia coli IHE3034 (part 2 of 2)
Subsystem of iECOK1_1307, a genome-scale metabolic model of Escherichia coli IHE3034. It holds 228 reactions and 179 genes.

110. Protoporphyrinogen oxidase (aerobic) (PPPGO), EC 1.3.3.4
   1.5 O2 + Protoporphyrinogen IX => 3 H2O + Protoporphyrin  (cytosol)
   Genes: hemG

111. Protoporphyrinogen oxidase (anaerobic) (PPPGO3), EC 1.3.3.4
   3 Fumarate + Protoporphyrinogen IX => Protoporphyrin + 3 Succinate  (cytosol)
   Genes: hemG

112. Oxygen Independent coproporphyrinogen-III oxidase (CPPPGO2), EC 1.3.98.3, 1.3.99.22
   2 S-Adenosyl-L-methionine + Coproporphyrinogen III => 2 CO2 + 2 5'-Deoxyadenosine + 2 L-Methionine + Protoporphyrinogen IX  (cytosol)
   Genes: hemN

113. O-Phospho-4-hydroxy-L-threonine:2-oxoglutarate aminotransferase (OHPBAT), EC 2.6.1.52
   L-Glutamate + 2-Oxo-3-hydroxy-4-phosphobutanoate <=> 2-Oxoglutarate + O-Phospho-4-hydroxy-L-threonine  (cytosol)
   Genes: serC

114. 2-succinyl-5-enolpyruvyl-6-hydroxy-3-cyclohexene-1-carboxylate synthase (SEPHCHCS), EC 2.2.1.9
   2-Oxoglutarate + H+ + Isochorismate => 2-succinyl-5-enolpyruvyl-6-hydroxy-3-cyclohexene-1-carboxylate + CO2  (cytosol)
   Genes: menD

115. 2-succinyl-6-hydroxy-2,4-cyclohexadiene 1-carboxylate synthase (SHCHCS3), EC 4.2.99.20
   2-succinyl-5-enolpyruvyl-6-hydroxy-3-cyclohexene-1-carboxylate => 2-Succinyl-6-hydroxy-2,4-cyclohexadiene-1-carboxylate + Pyruvate  (cytosol)
   Genes: menH

116. O-succinylbenzoate-CoA synthase (SUCBZS), EC 4.2.1.113
   2-Succinyl-6-hydroxy-2,4-cyclohexadiene-1-carboxylate => H2O + O-Succinylbenzoate  (cytosol)
   Genes: menC

117. O-succinylbenzoate-CoA ligase (SUCBZL), EC 6.2.1.26
   ATP + CoA + O-Succinylbenzoate => AMP + Diphosphate + O-Succinylbenzoyl-CoA  (cytosol)
   Genes: menE

118. 1,4-dihydroxy-2-napthoyl-CoA synthase (DHNCOAS)
   H+ + O-Succinylbenzoyl-CoA => 1,4-dihydroxy-2-napthoyl-CoA + H2O  (cytosol)
   Genes: menB

119. 1,4-dihydroxy-2-napthoyl-CoA thioesterase (DHNCOAT)
   1,4-dihydroxy-2-napthoyl-CoA + H2O => CoA + 1,4-Dihydroxy-2-naphthoate + H+  (cytosol)
   Genes: ybgC

120. Naphthoate synthase (NPHS), EC 4.1.3.36
   O-Succinylbenzoyl-CoA => CoA + 1,4-Dihydroxy-2-naphthoate  (cytosol)
   Genes: menB

121. 4-Hydroxy-L-threonine synthase (4HTHRS), EC 4.2.3.1
   H2O + O-Phospho-4-hydroxy-L-threonine => 4-Hydroxy-L-threonine + Phosphate  (cytosol)
   Genes: thrC

122. 4-Hydroxy-L-threonine kinase (4HTHRK), EC 2.7.1
   4-Hydroxy-L-threonine + ATP => ADP + H+ + O-Phospho-4-hydroxy-L-threonine  (cytosol)
   Genes: thrB

123. 4-amino-2-methyl-5-phosphomethylpyrimidine synthetase (AMPMS2)
   5-amino-1-(5-phospho-D-ribosyl)imidazole + H2O + NAD+ => 4-Amino-2-methyl-5-phosphomethylpyrimidine + 2 Formate + 3 H+ + NADH  (cytosol)
   Genes: thiC

124. Phosphomethylpyrimidine kinase (PMPK), EC 2.7.4.7
   4-Amino-2-methyl-5-phosphomethylpyrimidine + ATP => 2-Methyl-4-amino-5-hydroxymethylpyrimidine diphosphate + ADP  (cytosol)
   Genes: thiD

125. 2-Methyl-4-amino-5-hydroxymethylpyrimidine diphosphatase (2MAHMP)
   2-Methyl-4-amino-5-hydroxymethylpyrimidine diphosphate + H2O => 4-Amino-2-methyl-5-phosphomethylpyrimidine + H+ + Phosphate  (cytosol)
   Genes: cof or ECOK1_1242

126. Aspartate 1-decarboxylase (ASP1DC), EC 4.1.1.15, 4.1.1.11
   L-Aspartate + H+ => Beta-Alanine + CO2  (cytosol)
   Genes: panD

127. Pantothenate synthase (PANTS), EC 6.3.2.1
   Beta-Alanine + ATP + (R)-Pantoate => AMP + H+ + (R)-Pantothenate + Diphosphate  (cytosol)
   Genes: panC

128. Pantothenate kinase (PNTK), EC 2.7.1.33
   ATP + (R)-Pantothenate => D-4'-Phosphopantothenate + ADP + H+  (cytosol)
   Genes: coaA

129. Phosphopantothenate-cysteine ligase (PPNCL2), EC 6.3.2.5
   D-4'-Phosphopantothenate + CTP + L-Cysteine => N-((R)-4-Phosphopantothenoyl)-L-cysteine + CMP + H+ + Diphosphate  (cytosol)
   Genes: coaBC

130. Phosphopantothenoylcysteine decarboxylase (PPCDC), EC 4.1.1.36
   N-((R)-4-Phosphopantothenoyl)-L-cysteine + H+ => CO2 + Pantetheine 4'-phosphate  (cytosol)
   Genes: coaBC

131. Pantetheine-phosphate adenylyltransferase (PTPATi), EC 2.7.7.3
   ATP + H+ + Pantetheine 4'-phosphate => Dephospho-CoA + Diphosphate  (cytosol)
   Genes: coaD

132. Dephospho-CoA kinase (DPCOAK), EC 2.7.1.24
   ATP + Dephospho-CoA => ADP + CoA + H+  (cytosol)
   Genes: coaE

133. Triphosphoribosyl-dephospho-CoA synthase (TPRDCOAS), EC 2.4.2.52
   ATP + Dephospho-CoA => 2'-(5''-triphosphoribosyl)-3'-dephospho-CoA + Adenine  (cytosol)
   Genes: citG

134. L-aspartate oxidase (ASPO3)
   L-Aspartate + Ubiquinone-8 => H+ + Iminoaspartate + Ubiquinol-8  (cytosol)
   Genes: nadB

135. Quinolinate synthase (QULNS), EC 2.5.1.72
   Dihydroxyacetone phosphate + Iminoaspartate => 2 H2O + Phosphate + Quinolinate  (cytosol)
   Genes: nadA

136. Nicotinate-nucleotide diphosphorylase (carboxylating) (NNDPR), EC 2.4.2.19
   2 H+ + 5-Phospho-alpha-D-ribose 1-diphosphate + Quinolinate => CO2 + Nicotinate D-ribonucleotide + Diphosphate  (cytosol)
   Genes: nadC

137. Nicotinate-nucleotide dimethylbenzimidazole phosphoribosyltransferase (NNDMBRT), EC 2.4.2.21
   5,6-Dimethylbenzimidazole + Nicotinate D-ribonucleotide => N1-(5-Phospho-alpha-D-ribosyl)-5,6-dimethylbenzimidazole + H+ + Nicotinate  (cytosol)
   Genes: cobT

138. Alpha-ribazole 5-phosphate phosphatase (RZ5PP), EC 3.1.3.73
   N1-(5-Phospho-alpha-D-ribosyl)-5,6-dimethylbenzimidazole + H2O => Phosphate + N1-(alpha-D-ribosyl)-5,6-dimethylbenzimidazole  (cytosol)
   Genes: cobC

139. Adenosylcobalamin 5'-phosphate synthase (ADOCBLS), EC 2.7.8.26
   Adenosine-GDP-cobinamide + N1-(alpha-D-ribosyl)-5,6-dimethylbenzimidazole => Adenosylcobalamin + GMP + H+  (cytosol)
   Genes: cobS

140. Cob(I)alamin adenosyltransferase (CBLAT), EC 2.5.1.17
   ATP + Cob(I)alamin + H+ <=> Adenosylcobalamin + Inorganic triphosphate  (cytosol)
   Genes: btuR

141. Cobinamide adenyltransferase (CBIAT), EC 2.5.1.17
   ATP + Cobinamide + H+ <=> Adenosyl cobinamide + Inorganic triphosphate  (cytosol)
   Genes: btuR

142. Adenosyl cobinamide kinase (ADOCBIK), EC 2.7.1.156
   Adenosyl cobinamide + ATP => Adenosyl cobinamide phosphate + ADP + H+  (cytosol)
   Genes: cobU

143. Adenosyl cobinamide phosphate guanyltransferase (ACBIPGT), EC 2.7.7.62
   Adenosyl cobinamide phosphate + GTP + H+ => Adenosine-GDP-cobinamide + Diphosphate  (cytosol)
   Genes: cobU

144. Adenosylcobalamin phosphate synthase (ADOCBLPS)
   N1-(5-Phospho-alpha-D-ribosyl)-5,6-dimethylbenzimidazole + Adenosine-GDP-cobinamide => Adenosylcobalamin-phosphate + GMP + H+  (cytosol)
   Genes: cobS

145. Adenosylcobalamin phosphate phosphatase (ADOCBLPP)
   Adenosylcobalamin-phosphate [cytosol] + H2O [periplasm] => Adenosylcobalamin [cytosol] + Phosphate [periplasm]
   Genes: cobC

146. Nicotinic acid mononucleotide pyrophosphorylase (NAMNPP), EC 6.3.4.21
   ATP + H2O + Nicotinate + 5-Phospho-alpha-D-ribose 1-diphosphate => ADP + Nicotinate D-ribonucleotide + Phosphate + Diphosphate  (cytosol)
   Genes: pncB

147. L-aspartate oxidase (ASPO4)
   L-Aspartate + Menaquinone 8 => H+ + Iminoaspartate + Menaquinol 8  (cytosol)
   Genes: nadB

148. L-aspartate oxidase (ASPO5), EC 1.5.99
   L-Aspartate + Fumarate => H+ + Iminoaspartate + Succinate  (cytosol)
   Genes: nadB

149. L-aspartate oxidase (ASPO6), EC 1.4.3.16
   L-Aspartate + O2 => Hydrogen peroxide + H+ + Iminoaspartate  (cytosol)
   Genes: nadB

150. Chorismate pyruvate lyase (CHRPL), EC 4.1.3.40
   Chorismate => 4-Hydroxybenzoate + Pyruvate  (cytosol)
   Genes: ubiC

151. Cyclic pyranopterin monophosphate synthase (CPMPS), EC 4.1.99.18
   GTP + H2O => Cyclic pyranopterin monophosphate + Diphosphate  (cytosol)
   Genes: moaA and moaC

152. 2,3-dihydroxybenzoylserine hydrolase (DHBSH)
   2,3-dihydroxybenzoylserine + H2O => 2,3-Dihydroxybenzoate + L-Serine  (cytosol)

153. 2,3-dihydro-2,3-dihydroxybenzoate dehydrogenase (DHBD), EC 1.3.1.28
   2,3-Dihydro-2,3-dihydroxybenzoate + NAD+ <=> 2,3-Dihydroxybenzoate + H+ + NADH  (cytosol)
   Genes: entA

154. 2,3-dihydroxybenzoate adenylate synthase (DHBS), EC 2.7.7.58
   2,3-Dihydroxybenzoate + ATP + H+ => (2,3-Dihydroxybenzoyl)adenylate + Diphosphate  (cytosol)
   Genes: entE

155. Enterochelin synthase (ENTCS)
   3 (2,3-Dihydroxybenzoyl)adenylate + 3 L-seryl-AMP => 6 AMP + Enterochelin + 9 H+  (cytosol)
   Genes: entD

156. (L-seryl)adenylate synthase (SERASr)
   ATP + H+ + L-Serine <=> Diphosphate + L-seryl-AMP  (cytosol)
   Genes: entF

157. 3,4-Dihydroxy-2-butanone-4-phosphate synthase (DB4PS), EC 4.1.99.12
   D-Ribulose 5-phosphate => 3,4-dihydroxy-2-butanone 4-phosphate + Formate + H+  (cytosol)
   Genes: ribB

158. Riboflavin synthase (RBFSa), EC 2.5.1.9, 2.5.1.78
   4-(1-D-Ribitylamino)-5-aminouracil + 3,4-dihydroxy-2-butanone 4-phosphate => 6,7-Dimethyl-8-(1-D-ribityl)lumazine + 2 H2O + Phosphate  (cytosol)
   Genes: ribE

159. Riboflavin synthase (RBFSb), EC 2.5.1.9
   2 6,7-Dimethyl-8-(1-D-ribityl)lumazine => 4-(1-D-Ribitylamino)-5-aminouracil + Riboflavin  (cytosol)
   Genes: ribH

160. Flavin reductase (FLVR), EC 1.5.1.41, 1.5.1.30
   H+ + NADPH + Riboflavin => NADP+ + Reduced riboflavin  (cytosol)
   Genes: fre or (cysI and cysJ)

161. Flavin reductase (NAD) (FLVRx), EC 1.5.1.41, 1.5.1.36
   H+ + NADH + Riboflavin => NAD+ + Reduced riboflavin  (cytosol)
   Genes: fre

162. Riboflavin kinase (RBFK), EC 2.7.1.26
   ATP + Riboflavin => ADP + FMN + H+  (cytosol)
   Genes: ribF

163. FMN adenylyltransferase (FMNAT), EC 2.7.7.2
   ATP + FMN + H+ => FAD + Diphosphate  (cytosol)
   Genes: ribF

164. FMN reductase (FMNRx), EC 1.5.1.41, 1.5.1.42, 1.5.1.36, 1.5.1.39, 1.5.1.-
   FMN + H+ + NADH => Reduced FMN + NAD+  (cytosol)
   Genes: ECOK1_1004 or fre

165. FMN reductase (FMNRx2), EC 1.5.1.38, 1.5.1.39, 1.5.1.-
   FMN + H+ + NADPH => Reduced FMN + NADP+  (cytosol)
   Genes: fre or ECOK1_1004 or (cysI and cysJ)

166. 1-Deoxy-D-xylulose kinase (DXYLK), EC 2.7.1
   ATP + 1-deoxy-D-xylulose => ADP + 1-deoxy-D-xylulose 5-phosphate + H+  (cytosol)
   Genes: xylB

167. Erythrose 4-phosphate dehydrogenase (E4PD), EC 1.2.1.72
   D-Erythrose 4-phosphate + H2O + NAD+ <=> 4-Phospho-D-erythronate + 2 H+ + NADH  (cytosol)
   Genes: epd or gapA

168. Erythronate 4-phosphate (4per) dehydrogenase (PERD), EC 1.1.1.290
   4-Phospho-D-erythronate + NAD+ <=> H+ + NADH + 2-Oxo-3-hydroxy-4-phosphobutanoate  (cytosol)
   Genes: pdxB

169. FAD reductase (FADRx), EC 1.5.1.37, 1.5.1.36, 1.5.1.45
   FAD + H+ + NADH => FADH2 + NAD+  (cytosol)
   Genes: fre

170. FAD reductase (FADRx2), EC 1.5.1.45, 1.5.1.30
   FAD + H+ + NADPH => FADH2 + NADP+  (cytosol)
   Genes: cysI and cysJ

171. GDP diphosphokinase (GDPDPK), EC 2.7.6.5
   ATP + GDP => AMP + H+ + Guanosine 3',5'-bis(diphosphate)  (cytosol)
   Genes: relA or spoT

172. Guanosine-3',5'-bis(diphosphate) 3'-diphosphatase (PPGPPDP), EC 3.1.7.2
   H2O + Guanosine 3',5'-bis(diphosphate) => GDP + Diphosphate  (cytosol)
   Genes: spoT

173. Glutathione hydralase (periplasmic) (GTHRDHpp), EC 3.4.19.13
   Reduced glutathione + H2O => Cys Gly + L-Glutamate  (periplasm)
   Genes: ggt

174. GTP cyclohydrolase I (GTPCI), EC 3.5.4.16
   GTP + H2O => 2-Amino-4-hydroxy-6-(erythro-1,2,3-trihydroxypropyl)dihydropteridine triphosphate + Formate + H+  (cytosol)
   Genes: folE

175. 6-carboxy-5,6,7,8-tetrahydropterin synthase (CPH4S), EC 4.1.2.50
   2-Amino-4-hydroxy-6-(erythro-1,2,3-trihydroxypropyl)dihydropteridine triphosphate + H2O => Acetaldehyde + 6-carboxy-5,6,7,8-tetrahydropterin + H+ + Inorganic triphosphate  (cytosol)
   Genes: queD

176. 7-deaza-7-carboxyguanine synthase (CDGS), EC 4.3.99.3
   6-carboxy-5,6,7,8-tetrahydropterin + H+ => 7-deaza-7-carboxyguanine + Ammonium  (cytosol)

177. 7-cyano-7-carbaguanine synthase (CCGS), EC 6.3.4.20
   ATP + 7-deaza-7-carboxyguanine + Ammonium => ADP + H2O + H+ + Phosphate + 7-cyano-7-carbaguanine  (cytosol)
   Genes: queC

178. 7-cyano-7-deazaguanine reductase (CDGR), EC 1.7.1.13
   3 H+ + 2 NADPH + 7-cyano-7-carbaguanine => 2 NADP+ + 7-aminomethyl-7-deazaguanine  (cytosol)
   Genes: queF

179. Dihydroneopterin triphosphate 2'-epimerase (DHPTPE), EC 5.1.99.
   2-Amino-4-hydroxy-6-(erythro-1,2,3-trihydroxypropyl)dihydropteridine triphosphate <=> Dihydromonapterin-triphosphate  (cytosol)
   Genes: folX

180. Dihydroneopterin triphosphate pyrophosphatase (DNTPPA), EC 3.6.1.67
   2-Amino-4-hydroxy-6-(erythro-1,2,3-trihydroxypropyl)dihydropteridine triphosphate + H2O => Dihydroneopterin monophosphate + H+ + Diphosphate  (cytosol)
   Genes: mutT or nudB

181. Dihydroneopterin monophosphate dephosphorylase (DNMPPA), EC 3.6.1.-
   Dihydroneopterin monophosphate + H2O => Dihydroneopterin + Phosphate  (cytosol)

182. Dihydroneopterin aldolase reversible (DHNPA2r), EC 4.1.2.25
   Dihydroneopterin <=> 6-hydroxymethyl dihydropterin + Glycolaldehyde  (cytosol)
   Genes: folB

183. 6-hydroxymethyl-dihydropterin pyrophosphokinase (HPPK2), EC 2.7.6.3
   6-hydroxymethyl dihydropterin + ATP => 6-hydroxymethyl-dihydropterin pyrophosphate + AMP + H+  (cytosol)
   Genes: folK

184. Dihydroneopterin epimerase (DHNPTE)
   Dihydroneopterin <=> Dihydromonapterin  (cytosol)
   Genes: folB

185. Dihydromonapterin reductase (DHMPTR)
   Dihydromonapterin + H+ + NADPH => NADP+ + Tetrahydromonapterin  (cytosol)
   Genes: ECOK1_1725

186. GTP cyclohydrolase II (25drapp) (GTPCII2), EC 3.5.4.25
   GTP + 3 H2O => 2,5-Diamino-6-(ribosylamino)-4-(3H)-pyrimidinone 5'-phosphate + Formate + 2 H+ + Diphosphate  (cytosol)
   Genes: ribA

187. Diaminohydroxyphosphoribosylaminopryrimidine deaminase (25drapp) (DHPPDA2), EC 3.5.4.26
   2,5-Diamino-6-(ribosylamino)-4-(3H)-pyrimidinone 5'-phosphate + H2O + H+ => 5-Amino-6-(5'-phosphoribosylamino)uracil + Ammonium  (cytosol)
   Genes: ribD

188. 5-amino-6-(5-phosphoribosylamino)uracil reductase (APRAUR), EC 1.1.1.193
   5-Amino-6-(5'-phosphoribosylamino)uracil + H+ + NADPH => 5-Amino-6-(5'-phosphoribitylamino)uracil + NADP+  (cytosol)
   Genes: ribD

189. Pyrimidine phosphatase (PMDPHT), EC 3.1.3.104, 3.1.3.-
   5-Amino-6-(5'-phosphoribitylamino)uracil + H2O => 4-(1-D-Ribitylamino)-5-aminouracil + Phosphate  (cytosol)

190. GTP diphosphokinase (GTPDPK), EC 2.7.6.5
   ATP + GTP => AMP + Guanosine 3'-diphosphate 5'-triphosphate + H+  (cytosol)
   Genes: relA

191. Guanosine 3'-diphosphate 5'-triphosphate 3'-diphosphatase (GDPTPDP), EC 3.1.7.2
   Guanosine 3'-diphosphate 5'-triphosphate + H2O => GTP + Diphosphate  (cytosol)
   Genes: spoT

192. Guanosine-5'-triphosphate,3'-diphosphate diphosphatase (GTPDPDP), EC 3.6.1.40, 3.6.1.11
   Guanosine 3'-diphosphate 5'-triphosphate + H2O => H+ + Phosphate + Guanosine 3',5'-bis(diphosphate)  (cytosol)
   Genes: gppA

193. Hydroxyethylthiazole kinase (HETZK), EC 2.7.1.50
   4-Methyl-5-(2-hydroxyethyl)-thiazole + ATP => 4-Methyl-5-(2-phosphoethyl)-thiazole + ADP + H+  (cytosol)
   Genes: thiM

194. Isochorismate synthase (ICHORS_copy1), EC 5.4.4.2
   Chorismate <=> Isochorismate  (cytosol)
   Genes: menF

195. Isochorismatase (ICHORT), EC 3.3.2.1
   H2O + Isochorismate => 2,3-Dihydro-2,3-dihydroxybenzoate + Pyruvate  (cytosol)
   Genes: entB

196. Hydroxymethylpyrimidine kinase (ATP) (HMPK1), EC 2.7.1.49
   4-Amino-5-hydroxymethyl-2-methylpyrimidine + ATP => 4-Amino-2-methyl-5-phosphomethylpyrimidine + ADP + H+  (cytosol)
   Genes: thiD or pdxK

197. Isochorismate synthase (ICHORS_copy2), EC 5.4.4.2
   Chorismate => Isochorismate  (cytosol)
   Genes: entC

198. Lipoate-ATP adenylate transferase (LIPATPT), EC 6.3.1.20, 2.7.7.63
   ATP + Lipoate => Lipoyl-AMP + Diphosphate  (cytosol)
   Genes: lplA

199. Lipoyl-adenylate protein ligase (LIPAMPL)
   Lipoyl-AMP => AMP + Lipoate (protein bound)  (cytosol)
   Genes: lplA

200. Lipoyl(octanoyl) transferase (LIPOCT)
   H+ + Octanoyl-ACP (n-C8:0ACP) => Acyl carrier protein + Octanoate (protein bound)  (cytosol)
   Genes: lipB

201. Malonyl-CoA methyltransferase (MALCOAMT)
   S-Adenosyl-L-methionine + Malonyl CoA => S-Adenosyl-L-homocysteine + Malonyl-CoA methyl ester  (cytosol)
   Genes: bioC

202. 3-Oxo-glutaryl-[ACP] methyl ester synthase (OGMEACPS)
   H+ + Malonyl-[acyl-carrier protein] + Malonyl-CoA methyl ester => CO2 + CoA + 3-Oxo-glutaryl-[acyl-carrier protein] methyl ester  (cytosol)
   Genes: fabH

203. 3-Oxo-glutaryl-[ACP] methyl ester reductase (OGMEACPR)
   H+ + NADPH + 3-Oxo-glutaryl-[acyl-carrier protein] methyl ester => 3-Hydroxyglutaryl-[acyl-carrier protein] methyl ester + NADP+  (cytosol)
   Genes: fabG

204. 3-Oxo-glutaryl-[ACP] methyl ester dehydratase (OGMEACPD), EC 4.2.1.59
   3-Hydroxyglutaryl-[acyl-carrier protein] methyl ester => Enoylglutaryl-[acyl-carrier protein] methyl ester + H2O  (cytosol)
   Genes: fabZ

205. Enoylglutaryl-[ACP] methyl ester reductase (EGMEACPR), EC 1.3.1.10
   Enoylglutaryl-[acyl-carrier protein] methyl ester + H+ + NADPH => Glutaryl-[acyl-carrier protein] methyl ester + NADP+  (cytosol)
   Genes: fabI

206. 3-Oxo-pimeloyl-[ACP] methyl ester synthase (OPMEACPS)
   Glutaryl-[acyl-carrier protein] methyl ester + H+ + Malonyl-[acyl-carrier protein] => Acyl carrier protein + CO2 + 3-Oxo-pimeloyl-[acyl-carrier protein] methyl ester  (cytosol)
   Genes: fabB

207. 3-Oxo-pimeloyl-[ACP] methyl ester reductase (OPMEACPR)
   H+ + NADPH + 3-Oxo-pimeloyl-[acyl-carrier protein] methyl ester => 3-Hydroxypimeloyl-[acyl-carrier protein] methyl ester + NADP+  (cytosol)
   Genes: fabG

208. 3-Oxo-pimeloyl-[ACP] methyl ester dehydratase (OPMEACPD), EC 4.2.1.59
   3-Hydroxypimeloyl-[acyl-carrier protein] methyl ester => Enoylpimeloyl-[acyl-carrier protein] methyl ester + H2O  (cytosol)
   Genes: fabZ

209. Enoylpimeloyl-[ACP] methyl ester reductase (EPMEACPR), EC 1.3.1.10
   Enoylpimeloyl-[acyl-carrier protein] methyl ester + H+ + NADPH => NADP+ + Pimeloyl-[acyl-carrier protein] methyl ester  (cytosol)
   Genes: fabI

210. Pimeloyl-[ACP] methyl ester esterase (PMEACPE), EC 3.1.1.85
   H2O + Pimeloyl-[acyl-carrier protein] methyl ester => Methanol + Pimeloyl-[acyl-carrier protein]  (cytosol)
   Genes: ECOK1_3826

211. 3-methyl-2-oxobutanoate hydroxymethyltransferase (MOHMT), EC 2.1.2.11
   3-Methyl-2-oxobutanoate + H2O + 5,10-Methylenetetrahydrofolate => 2-Dehydropantoate + 5,6,7,8-Tetrahydrofolate  (cytosol)
   Genes: panB

212. 2-dehydropantoate 2-reductase (DPR), EC 1.1.1.169
   2-Dehydropantoate + H+ + NADPH => NADP+ + (R)-Pantoate  (cytosol)
   Genes: panE or ilvC

213. NAD diphosphatase (NADDP), EC 3.6.1.22, 3.6.1.9
   H2O + NAD+ => AMP + 2 H+ + NMN  (cytosol)
   Genes: nudC or ligA

214. Nicotinamide-nucleotide adenylyltransferase (NMNAT), EC 2.7.7.18, 2.7.7.1
   ATP + H+ + NMN => NAD+ + Diphosphate  (cytosol)
   Genes: nadR or nadD

215. Nicotinamide-nucleotide amidase (NMNDA), EC 3.5.1.42
   H2O + NMN => Ammonium + Nicotinate D-ribonucleotide  (cytosol)

216. NMN nucleosidase (NMNN), EC 3.2.2.14
   H2O + NMN => H+ + Nicotinamide + Alpha-D-Ribose 5-phosphate  (cytosol)

217. Nicotinamidase (NNAM), EC 3.5.1.19
   H2O + Nicotinamide => Nicotinate + Ammonium  (cytosol)
   Genes: pncA

218. NAD kinase (NADK), EC 2.7.1.23
   ATP + NAD+ => ADP + H+ + NADP+  (cytosol)
   Genes: ppnK

219. NAD nucleosidase (NADN), EC 3.5.1.-, 3.2.2.5, 3.2.2.6
   H2O + NAD+ => ADPribose + H+ + Nicotinamide  (cytosol)

220. NADP phosphatase (NADPPPS), EC 3.1.3.2, 3.1.3.-, 3.1.3.1
   H2O + NADP+ => NAD+ + Phosphate  (cytosol)

221. NAD synthase (nh3) (NADS1), EC 6.3.5.1, 6.3.1.5
   ATP + Deamino-NAD+ + Ammonium => AMP + H+ + NAD+ + Diphosphate  (cytosol)
   Genes: nadE

222. Octanoate non-lipoylated apo domain ligase (OCTNLL)
   ATP + H+ + Octanoate (n-C8:0) => AMP + Octanoate (protein bound) + Diphosphate  (cytosol)
   Genes: lplA

223. Thiamine kinase (TMK), EC 2.7.1.89
   ATP + Thiamin => ADP + H+ + Thiamin monophosphate  (cytosol)
   Genes: thiK

224. Tyrosine lyase (TYRL), EC 4.1.99.19
   S-Adenosyl-L-methionine + NADPH + L-Tyrosine => P-Cresol + 5'-Deoxyadenosine + Dehydroglycine + H+ + L-Methionine + NADP+  (cytosol)
   Genes: thiG

225. Biotin sulfoxide reductase (BSORx)
   D-biotin d-sulfoxide + H+ + NADH => Biotin + H2O + NAD+  (cytosol)
   Genes: bisC

226. Nmn hydrolysis (NMNR), EC 3.1.3.5, 3.1.3.-
   H2O + NMN => Phosphate + N Ribosylnicotinamide  (extracellular space)
   Genes: queD

227. Ribosylnicotinamide kinase (RNMK), EC 2.7.1.22
   ATP + N Ribosylnicotinamide => ADP + H+ + NMN  (cytosol)
   Genes: nadR

228. Biotin sulfoxide reductase (BSORy), EC 1.-.-.-
   D-biotin d-sulfoxide + H+ + NADPH => Biotin + H2O + NADP+  (cytosol)
   Genes: bisC